Argininosuccinate synthase (gene ARGG, UniProt C4Z9C9, HMDBP12519); also called Citrulline--aspartate ligase

Organism: Agathobacter rectalis ATCC 33656
EC: 6.3.4.5
Domains: Arginosuc_synth (PF00764)

Reactions:
Adenosine triphosphate + Citrulline + L-Aspartic acid = Adenosine monophosphate + Pyrophosphate + Argininosuccinic acid (experimental data; R01954)

Pathways:
Alanine, aspartate and glutamate metabolism (map00250); Arginine biosynthesis (map00220); Biosynthesis of amino acids (map01230); Biosynthesis of secondary metabolites (map01110); L-arginine biosynthesis

Associated metabolites:
Carbamoyl

Gene Ontology:
Biological process: arginine biosynthetic process
Cellular component: cytoplasm
Molecular function: ATP binding; argininosuccinate synthase activity

References:
PMID 19321416